Organism: Homo sapiens
Category: Drug Action

Compounds and other labels in the diagram
Tadalafil

Pathway: Tadalafil Drug Metabolism Action Pathway (PW144926)